Curated chemical-gene interactions, Comparative Toxicogenomics Database
Organism: Bos taurus

The compound binds to protein:
- ALB (PMID 34023281)

Compound: rebaudioside A (MeSH C025474)
